protein citrullination

Organism: Mus musculus
Source: MouseCyc (gene list; steps from MetaCyc)

Steps:
1. H2O + a [protein]-L-arginine <=> a [protein]-L-citrulline + ammonium (EC 3.5.3.15; PROTEIN-ARGININE-DEIMINASE-RXN)

Genes (5): Padi6, Padi4, Padi3, Padi2, Padi1

Identifier: PWY-4921
Pathway class: Modification of Amino Acid Within Proteins; L-citrulline Biosynthesis
Expected taxonomic range: Bacteroidetes/Chlorobi group; Metazoa
